N-retinoylglucosamine
organism not stated, Comparative Toxicogenomics Database, MeSH C508934

N-retinoylglucosamine results in increased expression of mRNA:
- RARA (PMID 16280019)
